Organism: Homo sapiens
Source: CORUM
Cell line: HEK-293 cells
Purification: coimmunoprecipitation
Reference: PMID 19933857

Subunits (2):
- IL27 (interleukin 27): Interleukin-27 subunit alpha
- CRLF1 (cytokine receptor like factor 1): Cytokine receptor-like factor 1

Complex: p28-CLF complex
The p28-CLF complex is produced by dendritic cells and induces STAT1 and STAT3 phosphorylation in CD4 and CD8 T cells and cytokine production in CD4 T cells.
Synonyms: IL27A-CLF complex; IL-27(p28)-CLF complex; CRLF1-IL27 complex
Functions: immune response; cytokine-mediated signaling pathway; natural killer cell activation; cell surface receptor signaling pathway via STAT
